# ADARB1
Type: protein
Organism: Homo sapiens
Identifier: P78563
Protein name: Double-stranded RNA-specific editase 1

Curated causal relations that act on it:
1. PRKCZ (Protein kinase C zeta type) up-regulates the activity of ADARB1 by phosphorylation at Ser216 (SASPVPAsLAQPPLP), Ser211 (GDLSLSAsPVPASLA).
  Evidence (PMID 29694894; Homo sapiens, colorectal cancer cell): Here, we identified ADAR2 as a direct substrate of PKCζ in CRC cells. Phosphorylation of ADAR2 regulates its editing activity, which is required to maintain miR-200 steady-state levels, suggesting that the PKCζ/ADAR2 axis regulates miR-200 secretion through RNA editing.
2. AKT (protein family: AKT1, AKT2, AKT3) down-regulates the activity of ADARB1 by phosphorylation at Thr553 (LQGERLLtMSCSDKI).
  Evidence (PMID 31095429; in vitro): AKT-dependent phosphorylation of the adenosine deaminases ADAR-1 and -2 inhibits deaminase activity. Using site-directed mutagenesis of suspected AKT phosphorylation sites, AKT was found to primarily phosphorylate ADAR1p110 and ADAR2 on T738 and T553, respectively, and overexpression of the phosphomimic mutants ADAR1p110 (T738D) and ADAR2 (T553D) resulted in a 50-100% reduction in editase activity.
3. AKT1 (RAC-alpha serine/threonine-protein kinase) down-regulates the activity of ADARB1 by phosphorylation at Thr553 (LQGERLLtMSCSDKI).
  Evidence (PMID 31095429; in vitro): AKT-dependent phosphorylation of the adenosine deaminases ADAR-1 and -2 inhibits deaminase activity. Coimmunoprecipitation studies and in vitro kinase assays revealed that AKT-1, -2, and -3 interact with both ADAR1p110 and ADAR2 and phosphorylate these RNA editases. Using site-directed mutagenesis of suspected AKT phosphorylation sites, AKT was found to primarily phosphorylate ADAR1p110 and ADAR2 on T738 and T553, respectively
4. AKT2 (RAC-beta serine/threonine-protein kinase) down-regulates the activity of ADARB1 by phosphorylation at Thr553 (LQGERLLtMSCSDKI).
  Evidence (PMID 31095429; in vitro): AKT-dependent phosphorylation of the adenosine deaminases ADAR-1 and -2 inhibits deaminase activity. Coimmunoprecipitation studies and in vitro kinase assays revealed that AKT-1, -2, and -3 interact with both ADAR1p110 and ADAR2 and phosphorylate these RNA editases. Using site-directed mutagenesis of suspected AKT phosphorylation sites, AKT was found to primarily phosphorylate ADAR1p110 and ADAR2 on T738 and T553, respectively
5. AKT3 (RAC-gamma serine/threonine-protein kinase) down-regulates the activity of ADARB1 by phosphorylation at Thr553 (LQGERLLtMSCSDKI).
  Evidence (PMID 31095429; in vitro): AKT-dependent phosphorylation of the adenosine deaminases ADAR-1 and -2 inhibits deaminase activity. Coimmunoprecipitation studies and in vitro kinase assays revealed that AKT-1, -2, and -3 interact with both ADAR1p110 and ADAR2 and phosphorylate these RNA editases. Using site-directed mutagenesis of suspected AKT phosphorylation sites, AKT was found to primarily phosphorylate ADAR1p110 and ADAR2 on T738 and T553, respectively
6. FUS (RNA-binding protein FUS) represses the expression of ADARB1 by post transcriptional regulation (indirect).
  Evidence (PMID 28515487; Mus musculus, spinal cord): This conclusion is also supported by the analysis of alternative splicing events in hFUS+/+; Smn+/− mice. As shown in Fig. 6b, the splicing of Dusp22, Mphosph9, Adarb1, hnRNP A2/B1, Gria4, Vps16, Atxn2 and Agrin, which are significantly affected in hFUS+/+ mice, is not further modified by SMN decrease